Minimum spanning tree of the network associated with cancer pathway genes
Integrating Diverse Information to Gain More Insight into Microarray Analysis. Raja Loganantharaj, et al. J Biomed Biotechnol. 2009;2009:648987. PMC2761008, F2

The minimum spanning tree of the network associated with cancer pathway genes. The backbone of the tree is shown. Up-and down regulated genes are shown in red and green color.

Possible Homo sapiens genes, matched automatically to the figure's text: RPL31, MGLL, PRKAB2, PMM2, GLUL, KPNA2, MT2A, CTSH, NGFR, SOX4, PICALM, BCL2, CTSD, PCNA, DDB2, GHR, JAK2, CTSB, RELA, RPS6KA3, ATM, RGS16, RBL2, DGKZ, TBP, CDC7, HBEGF, RGS2, RUVBL2, SOD2, SYNJ2, TGFB2, SNCA, CDK2, CCNI, APP, SMAD2, TGFBR1, CCNE2, GRB2, UBE2B, MYLK, ID4, ACTG2, SKIL, MAFF, NRCAM, TOMM22, MEF2C, MAPRE2
